chlorosome envelope protein H
KEGG ortholog K08951
Symbol: csmH

Functional classification
* KEGG Orthology (KO) > Brite Hierarchies > Protein families: metabolism > Photosynthesis proteins
* Photosynthesis proteins > Anoxygenic photosystem > Green sulfur bacteria - Photosystem I related [OT] > Chlorosome
